Left side:
- K(+) [potassium(1+)] (inside): CHEBI:29103; formula K, charge 1; SMILES [K+]
- Na(+) [sodium(1+)] (inside): CHEBI:29101; formula Na, charge 1; SMILES [Na+]
Right side:
- K(+) [potassium(1+)] (outside): CHEBI:29103; formula K, charge 1; SMILES [K+]
- Na(+) [sodium(1+)] (outside): CHEBI:29101; formula Na, charge 1; SMILES [Na+]
Reaction SMILES (left to right): [K+].[Na+]>>[K+].[Na+]
Status: approved, transport across a membrane, chemically balanced.

Enzymes curated in Swiss-Prot (1 proteins, 1 organisms):
- Oryza sativa subsp. japonica (Rice): HKT2, Cation transporter HKT2;1 (Q0D9S3; experimental; PMID:19482918)

Literature: PMID:19482918

These participants make up RHEA:71639: K(+)(in) + Na(+)(in) = K(+)(out) + Na(+)(out)
